Curated chemical-gene interactions, Comparative Toxicogenomics Database
Organism: organism not stated

Effects on cell and tissue processes:
- the compound inhibits the reaction [2,2'-azobis(2-amidinopropane) results in increased lipid catabolic process] (PMID 9568736)
- the compound inhibits the reaction [Copper Sulfate results in increased lipid catabolic process] (PMID 9568736)
- the compound inhibits the reaction [2,2'-azobis(2-amidinopropane) results in increased lipoprotein oxidation] (PMID 9568736)
- the compound inhibits the reaction [[2,2'-azobis(2-amidinopropane) results in increased lipoprotein oxidation] which results in increased abundance of 5,6-epoxycholesterol] (PMID 9568736)
- the compound inhibits the reaction [[2,2'-azobis(2-amidinopropane) results in increased lipoprotein oxidation] which results in increased abundance of 7-ketocholesterol] (PMID 9568736)
- the compound inhibits the reaction [[2,2'-azobis(2-amidinopropane) results in increased lipoprotein oxidation] which results in increased abundance of cholest-5-en-3 beta,7 alpha-diol] (PMID 9568736)
- the compound inhibits the reaction [Copper Sulfate results in increased lipoprotein oxidation] (PMID 9568736)
- the compound inhibits the reaction [[Copper Sulfate results in increased lipoprotein oxidation] which results in increased abundance of 5,6-epoxycholesterol] (PMID 9568736)
- the compound inhibits the reaction [[Copper Sulfate results in increased lipoprotein oxidation] which results in increased abundance of 7-ketocholesterol] (PMID 9568736)
- the compound inhibits the reaction [[Copper Sulfate results in increased lipoprotein oxidation] which results in increased abundance of cholest-5-en-3 beta,7 alpha-diol] (PMID 9568736)

Compound: glabridin (MeSH C107601)
